CCDC33: innate immunity interactions
Curated in InnateDB. Organism: Homo sapiens.

- BLK interacts with CCDC33 (physical association). two hybrid, PMID 25416956
- BYSL interacts with CCDC33 (physical association). two hybrid, PMID 25416956